RHEA:78259: D-proline + O2 = 1-pyrroline-2-carboxylate + H2O2

Left side:
- D-proline [D-proline zwitterion]: CHEBI:57726; formula C5H9NO2, charge 0; SMILES O=C([O-])[C@H]1CCC[NH2+]1
- O2 [dioxygen]: CHEBI:15379; formula O2, charge 0; SMILES O=O
Right side:
- 1-pyrroline-2-carboxylate [1-pyrroline-2-carboxylic acid zwitterion]: CHEBI:39785; formula C5H7NO2, charge 0; SMILES O=C([O-])C1=[NH+]CCC1
- H2O2 [hydrogen peroxide]: CHEBI:16240; formula H2O2, charge 0; SMILES OO
Reaction SMILES (left to right): O=C([O-])[C@H]1CCC[NH2+]1.O=O>>O=C([O-])C1=[NH+]CCC1.[H]OO[H]
Status: approved, chemically balanced.
Cross-references: KEGG R02894

Enzymes curated in Swiss-Prot (12 proteins, 12 organisms):
- Cryptococcus deuterogattii (strain R265) (Cryptococcus gattii VGII (strain R265)): DAO2, D-amino-acid oxidase 2 (A0A095C6S0; physiological direction left-to-right; experimental; PMID:26132227)
- Dictyostelium discoideum (Social amoeba): ddo-1, D-amino-acid oxidase (Q556W1; physiological direction left-to-right; experimental; PMID:29740415)
- Dugesia ryukyuensis (Freshwater planarian flatworm): daao, D-amino acid oxidase (T2HG31; physiological direction left-to-right; experimental; PMID:24434168)
- Homo sapiens (Human): DAO, D-amino-acid oxidase (P14920; physiological direction left-to-right; experimental; PMID:16616139, PMID:30938755, PMID:32730563, PMID:38035964)
- Rattus norvegicus (Rat): Dao, D-amino-acid oxidase (O35078; physiological direction left-to-right; experimental; PMID:21981077)
- Rhodotorula toruloides (Yeast) (Rhodosporidium toruloides): DAO1, D-amino-acid oxidase (P80324; physiological direction left-to-right; experimental; PMID:26132227)
- Sus scrofa (Pig): DAO, D-amino-acid oxidase (P00371; physiological direction left-to-right; experimental; PMID:10876160, PMID:28592826)
- Cavia porcellus (Guinea pig): DAO, D-amino-acid oxidase (Q9Z1M5; physiological direction left-to-right; by similarity)
- Cricetulus griseus (Chinese hamster) (Cricetulus barabensis griseus): DAO, D-amino-acid oxidase (Q9Z302; physiological direction left-to-right; by similarity)
- Macaca fascicularis (Crab-eating macaque) (Cynomolgus monkey): DAO, D-amino-acid oxidase (A2V9Y8; physiological direction left-to-right; by similarity)
- Mus musculus (Mouse): Dao, D-amino-acid oxidase (P18894; physiological direction left-to-right; by similarity)
- Oryctolagus cuniculus (Rabbit): DAO, D-amino-acid oxidase (P22942; physiological direction left-to-right; by similarity)

Literature: PMID:16751595, PMID:10876160
